JAG1: innate immunity interactions
Curated in InnateDB. Organism: Homo sapiens.

JAG1 interacts with CEBPD (physical association; JAG1 dna). chromatin immunoprecipitation assay, keratinocyte, breast, PMID 21072181
JAG1 interacts with TP63 (physical association; JAG1 dna). unspecified method, PMID 11641404; chromatin immunoprecipitation assay, keratinocyte, breast, PMID 21072181